Sodium Azide
Homo sapiens, Comparative Toxicogenomics Database, MeSH D019810

Sodium Azide results in decreased expression of mRNA:
- CCNA2, CCNB1 (PMID 12730239)
- CIRBP, RBM3 (PMID 15075239)
- PSEN2 (PMID 12938025)

Sodium Azide results in decreased expression of protein:
- CCNA2, CCNB1 (PMID 12730239)

Sodium Azide results in decreased activity of protein:
- DAO (PMID 16846222)

Sodium Azide results in decreased localization of protein:
- ELAVL1 (PMID 12730239)

Sodium Azide results in increased expression of mRNA:
- SLC2A4 (PMID 17957036)

Interactions in context:
- [Sodium Azide co-treated with Iodoacetates] inhibits the reaction [ABCB1 protein results in increased export of Daunorubicin] (PMID 12526924)
- Sodium Azide inhibits the reaction [ABCB1 protein results in increased export of Diazinon] (PMID 16221533)
- [Sodium Azide co-treated with Deoxyglucose] affects the cleavage of and affects the localization of APP protein (PMID 17405930)
- Sodium Azide inhibits the reaction [Adenosine Triphosphate results in increased secretion of APP protein modified form] (PMID 22906069)
- Sodium Azide inhibits the reaction [ELAVL1 protein binds to CCNA2 3' UTR] (PMID 12730239)
- Sodium Azide inhibits the reaction [ELAVL1 protein binds to CCNB1 3' UTR] (PMID 12730239)
- Sodium Azide inhibits the reaction [2-butylamino-2-demethoxy-hypocrellin B results in increased expression of CDKN1A mRNA] (PMID 17045927)
- Sodium Azide inhibits the reaction [COX3 protein results in decreased susceptibility to Gemcitabine] (PMID 17428446)
- Sodium Azide inhibits the reaction [Pyruvaldehyde promotes the reaction [CP protein binds to CP protein]] (PMID 16756764)
- Sodium Azide inhibits the reaction [IFNG protein results in increased activity of DUOX2 protein] (PMID 16970942)
- Sodium Azide inhibits the reaction [Aminolevulinic Acid affects the expression of MMP1 protein] (PMID 12542540)
- Sodium Azide inhibits the reaction [Tobacco Smoke Pollution results in increased expression of MMP1 mRNA] (PMID 10836612)
- Sodium Azide inhibits the reaction [Aminolevulinic Acid affects the expression of MMP3 protein] (PMID 12542540)
- Sodium Azide inhibits the reaction [manganese chloride promotes the reaction [N-Formylmethionine Leucyl-Phenylalanine results in increased activity of MPO protein]] (PMID 22906169)
- Sodium Azide inhibits the reaction [[MPO protein co-treated with Hydrogen Peroxide] results in increased oxidation of Albuterol] (PMID 19462961)
- Sodium Azide inhibits the reaction [[MPO protein co-treated with Hydrogen Peroxide] results in increased oxidation of Fenoterol] (PMID 19462961)
- Sodium Azide inhibits the reaction [MPO protein results in increased oxidation of dibromoacetonitrile] (PMID 25614581)
- Sodium Azide inhibits the reaction [[MPO protein results in increased oxidation of dibromoacetonitrile] which results in increased chemical synthesis of Cyanides] (PMID 25614581)
- Sodium Azide inhibits the reaction [2-butylamino-2-demethoxy-hypocrellin B results in increased expression of NOS3 mRNA] (PMID 17045927)
- Sodium Azide inhibits the reaction [2-butylamino-2-demethoxy-hypocrellin B results in increased expression of NOS3 protein] (PMID 17045927)
- Sodium Azide inhibits the reaction [SLC16A1 protein results in increased uptake of Lactic Acid] (PMID 15804185)
- Sodium Azide inhibits the reaction [2-butylamino-2-demethoxy-hypocrellin B results in increased expression of TP53 mRNA] (PMID 17045927)

Effects on cell and tissue processes:
- Sodium Azide inhibits the reaction [[Graphite analog co-treated with Tetradecanoylphorbol Acetate] results in increased apoptotic process], in Monocytes, Cell Line, Tumor (PMID 25446327)
- Sodium Azide inhibits the reaction [Panobinostat promotes the reaction [Resveratrol results in increased apoptotic process]], in U937 Cells (PMID 22923501)
- Sodium Azide inhibits the reaction [Vorinostat promotes the reaction [Resveratrol results in increased apoptotic process]], in U937 Cells (PMID 22923501)
- Sodium Azide results in decreased benzoate transport, in Caco-2 Cells (PMID 8140053)
- [Sodium Azide results in decreased benzoate transport] which results in decreased transepithelial transport, in Caco-2 Cells (PMID 8140053)
- Sodium Azide inhibits the reaction [6-formylindolo(3,2-b)carbazole results in increased cellular response to blue light], in Foreskin, Keratinocytes, Cell Line, Transformed (PMID 25431849)
- Sodium Azide inhibits the reaction [[6-formylindolo(3,2-b)carbazole results in increased cellular response to blue light] which results in increased positive regulation of cell death], in Foreskin, Keratinocytes, Cell Line, Transformed (PMID 25431849)
- Sodium Azide inhibits the reaction [6-formylindolo(3,2-b)carbazole results in increased cellular response to UV-A], in Foreskin, Keratinocytes, Cell Line, Transformed (PMID 25431849)
- Sodium Azide inhibits the reaction [[6-formylindolo(3,2-b)carbazole results in increased cellular response to UV-A] which results in increased oxidation of MELT protein], in Foreskin, Keratinocytes, Cell Line, Transformed (PMID 25431849)
- Sodium Azide inhibits the reaction [[6-formylindolo(3,2-b)carbazole results in increased cellular response to UV-A] which results in increased positive regulation of apoptotic process], in Foreskin, Keratinocytes, Cell Line, Transformed (PMID 25431849)
- Sodium Azide inhibits the reaction [[6-formylindolo(3,2-b)carbazole results in increased cellular response to UV-A] which results in increased positive regulation of superoxide anion generation], in Foreskin, Keratinocytes, Cell Line, Transformed (PMID 25431849)
- Sodium Azide results in decreased cytochrome-c oxidase activity, in Hep G2 Cells, Mitochondria (PMID 28071871)
- Sodium Azide affects folic acid transport, in Retina, Cell Line, Tumor (PMID 18207340)
- [Sodium Azide affects folic acid transport] which results in decreased uptake of Folic Acid, in Retina, Cell Line, Tumor (PMID 18207340)
- [Hydrogen Peroxide co-treated with Sodium Azide] results in increased membrane lipid catabolic process, in Erythrocytes (PMID 19029647)
- Melatonin inhibits the reaction [[Hydrogen Peroxide co-treated with Sodium Azide] results in increased membrane lipid catabolic process], in Erythrocytes (PMID 19029647)
- Sodium Azide results in decreased positive regulation of mitochondrial membrane potential, in Urothelium, Cell Line (PMID 27320638)
- Sodium Azide inhibits the reaction [[Graphite analog co-treated with Tetradecanoylphorbol Acetate] results in increased reactive oxygen species metabolic process], in Monocytes, Cell Line (PMID 25446327)
- Sodium Azide results in increased reactive oxygen species metabolic process, in Neurons, Cell Line, Tumor (PMID 24755484)
- [Hydrogen Peroxide co-treated with Sodium Azide] results in increased response to oxidative stress, in Erythrocytes (PMID 19029647)
